Pathway figure: Hypothetical ancestral proto-anabolic network as hybrid of AcCoA pathway and rTCA cycle
Paper: Native iron reduces CO2 to intermediates and end-products of the acetyl CoA pathway. Sreejith J. Varma, et al. Nat Ecol Evol. 2018 Jun;2(6):1019-1024. PMC5969571, F5
Possible Homo sapiens genes, matched automatically to the figure's text: RYR1

Caption: Hypothetical ancestral proto-anabolic network consisting of a hybrid of the AcCoA pathway and the rTCA cycle, showing the role of its intermediates as universal biosynthetic precursors. The 11 steps of the cycle (A-K) have been assigned colour-coded labels according to their chemical mechanism.
